Iah1, isoamyl acetate-hydrolyzing esterase 1 homolog (S. cerevisiae) (Rattus norvegicus)
============================================================

Lipid-related gene in the LIPID MAPS Proteome Database (LMP013167). Gene ID 298917. UniProt Q711G3.

Synonyms: Harpb64;
Alternate names: isoamyl acetate-hydrolyzing esterase 1 homolog; hypertrophic agonist responsive protein B64; hypertrophic agonist-responsive protein B64;
Map Location: 6q16
EC Number: 3.1.-.-
Function: Probable lipase
Similarity: Belongs to the 'GDSL' lipolytic enzyme family. IAH1 subfamily
GO function: hydrolase activity, acting on ester bonds (IEA)
GO process: lipid catabolic process (IEA)
GO component: extracellular vesicular exosome (IEA)
Domains: Lipase, GDSL